BH3-only proteins Bim and Bmf are subjected to multiple layers of regulation
Bim and Bmf in tissue homeostasis and malignant disease. JD Piñon, et al. Oncogene. ;27(Suppl 1):S41-S52. PMC3272400, F1

The BH3-only proteins Bim and Bmf are subjected to multiple layers of regulation. Gene transcription of Bim can be induced by inhibition of the AKT survival pathway leading to FOXO3a nuclear translocation and transcriptional activation of bim. Both BH3-only protein genes can be activated by TGF-β-mediated signals, engaging Smad4 and/or RUNX1/3 transcription factors. Translation of Bim can be blocked by binding of c-Myc-induced micro RNAs to the 3′UTR of bim mRNA. At the post-translational level, Bim and Bmf can be rendered inactive by sequestration along microtubules or actin filaments through binding to dynein light chain molecules, DLC1 or DLC2, respectively. Activation of the Ras/Raf/ERK-signaling cascade leads to phosphorylation and to proteasomal degradation of Bim and interferes with induction of Bmf during anoikis by a so far unknown mechanism. Alternatively, phosphorylation of Bim was also reported to prompt cytoplasmic sequestration by 14-3-3 proteins, whereas JNK-mediated phosphorylation of Bim and Bmf is suggested to render the proteins more active. Once activated, Bim and Bmf can neutralize Bcl-2 pro-survival proteins at mitochondria, leading to Bax/Bak activation and Bim may possibly also trigger Bax oligomerization by direct protein–protein interaction. BH, Bcl-2 homology; Bmf, Bcl-2 modifying factor.
